Data on one enzyme class from the literature (BRENDA)

Bauer, W.; Zenk, M.H. Two methylenedioxy bridge forming cytochrome P-450 dependent enzymes are involved in (S)-stylopine biosynthesis (1991), Phytochemistry, 30, 2953-2961.
Organisms: Eschscholzia californica
Natural substrates and products: (S)-cheilanthifoline + [reduced NADPH-hemoprotein reductase] + O2 -> (S)-stylopine + [oxidized NADPH-hemoprotein reductase] + H2O (enzyme is induced 20 h after challenging the cell suspension culture with elicitor)
Substrates and products: (S)-cheilanthifoline + [reduced NADPH-hemoprotein reductase] + O2 -> (S)-stylopine + [oxidized NADPH-hemoprotein reductase] + H2O (NADPH is essential for activity, NADH displays only 0.5% turnover of that of NADPH)
Cofactors: cytochrome P450 (the enzyme is a cytochrome P450 dependent monooxygenase); FAD (0.004 mM, together with the optimal concentration of NADPH, 0.2 mM, enhances activity by 50%); FMN (0.004 mM, together with the optimal concentration of NADPH, 0.2 mM, enhances activity by 50%)
KM: 0.0004 mM for (S)-cheilanthifoline
Localisation: microsome
Source tissue: cell suspension culture
pH optimum: 8
pH range: 7-9 (about 40% of maximal activity at pH 7 and pH 9)
Temperature optimum: 30 °C
Thermal stability: 4 °C (half-life: 27 h); 25 °C (half-life: 2.3 h)
Storage: -20°C, 15% loss of activity after 4 months

Ikezawa, N.; Iwasa, K.; Sato, F. Molecular cloning and characterization of methylenedioxy bridge-forming enzymes involved in stylopine biosynthesis in Eschscholzia californica (2007), FEBS J., 274, 1019-1035.
Organisms: Eschscholzia californica
Natural substrates and products: (R,S)-cheilanthifoline + [reduced NADPH-hemoprotein reductase] + O2 -> (R,S)-stylopine + [oxidized NADPH-hemoprotein reductase] + H2O; (S)-cheilanthifoline + [reduced NADPH-hemoprotein reductase] + O2 -> (S)-stylopine + [oxidized NADPH-hemoprotein reductase] + H2O (stylopine biosynthesis involves the sequential formation of two methylenedioxy bridges, (S)-stylopine is an important intermediate in the biosynthesis of benzophenanthridine alkaloids, such as sanguinarine); the methylenedioxy bridge-forming enzyme is involved in stylopine biosynthesis in Eschscholzia californica, biosynthetic pathway for a variety of isoquinoline alkaloids, overview
Substrates and products: (R,S)-cheilanthifoline + [reduced NADPH-hemoprotein reductase] + O2 -> (S)-stylopine + [oxidized NADPH-hemoprotein reductase] + H2O (both CYP719A2 and CYP719A3 have stylopine synthase activity to catalyze methylenedioxy bridge-formation from cheilanthifoline to stylopine, but not cheilanthifoline synthase activity to convert scoulerine to cheilanthifoline, overview); (R,S)-scoulerine + [reduced NADPH-hemoprotein reductase] + O2 <=> (S)-nandinine + [oxidized NADPH-hemoprotein reductase] + H2O; (S)-scoulerine + [reduced NADPH-hemoprotein reductase] + O2 -> (S)-nandinine + [oxidized NADPH-hemoprotein reductase] + H2O; (S)-scoulerine + [reduced NADPH-hemoprotein reductase] + O2 -> ? (CYP719A3); (S)-tetrahydrocolumbamine + [reduced NADPH-hemoprotein reductase] + O2 -> ? (CYP719A3); CYP719A2 has high substrate affinity only toward (R,S)-cheilanthifoline, whereas CYP719A3 has high affinity toward the three similar substrates (R,S)-cheilanthifoline, (S)-scoulerine, and (S)-tetrahydrocolumbamine, both show no activity with columbamine, (R,S)-reticuline, (R,S)-norreticuline, (S)-N-methylcoclaurine, (S)-coclaurine, (R,S)-6-O-methylnorlaudanosoline, and magnoflorine, overview
KM: 0.00054 mM for (S)-scoulerine (CYP719A3 variant, determined with HPLC); 0.032 mM for (R,S)-scoulerine (CYP719A2 variant, determined with HPLC)
Specific activity: 0.43 pmol/min/pmol P450 for the CYP719A2 variant, (R,S)-scoulerine as substrate; CYP719A2 variant uses only (R,S)-cheilanthifoline as substrate to produce stylopine when incubating with a mixture of 0.4 microM (R,S)-cheilanthifoline and 0.4 microM S-scoulerine as substrates; CYP719A3 and CYP719A2 do not react with columbamine, (R,S)-reticuline, (R,S)-norreticuline, (S)-N-methylcoclaurine, (S)-coclaurine, (R,S)-6-O-methylnorlaudanosoline and magnoflorine to make corresponding products with a methylenedioxy bridge; CYP719A3 but not CYP719A2 variant converts (S)-tetrahydrocolumbamine to (S)-tetrahydroberberine; CYP719A3 converts a mixture of 0.4 microM (R,S)-cheilanthifoline and 0.4 microM S-scoulerine as substrates to stylopine and nandinine; 0.0000045 µmol/min/mg (CYP719A3 variant, (S)-scoulerine as substrate, microsomal protein used for determination)
Source tissue: tissue expression patterns of CYP719A2 and CYP719A3, overview; root (specific expression of CYP719A3); seedling
Cloning: CYP719A2 and CYP719A3, DNA and amino acid sequence determination and analysis, expression patterns, expression in Saccharomyces cerevisiae microsomes; two full-length P450 cDNAs, CYP719A2 and CYP7193A, expression in Saccharomyces cerevisiae

Diaz Chavez, M.L.; Rolf, M.; Gesell, A.; Kutchan, T.M. Characterization of two methylenedioxy bridge-forming cytochrome P450-dependent enzymes of alkaloid formation in the Mexican prickly poppy Argemone mexicana (2011), Arch. Biochem. Biophys., 507, 186-193.
Organisms: Argemone mexicana
Substrates and products: (S)-cheilanthifoline + [reduced NADPH-hemoprotein reductase] + O2 -> (S)-stylopine + [oxidized NADPH-hemoprotein reductase] + H2O; (S)-coreximine + [reduced NADPH-hemoprotein reductase] + O2 -> (S)-cheilanthifoline + [oxidized NADPH-hemoprotein reductase] + H2O (kcat (S)-coreximine: 1% compared to kcat (S)-cheilanthifoline: 100%)
KM: 5.2 mM for (S)-cheilanthifoline (pH 8.0, 30°C, kcat: 100%)
kcat: kcat (S)-coreximine: 1% compared to kcat (S)-cheilanthifoline: 100%
Function: physiological function (CYP719A13 can be involved in both sanguinarine and berberine formation in Argemone mexicana)
Source tissue: leaf; plantlet; root (highly expressed); stem
Molecular weight: 57450 Da (calculated from cDNA)
pH optimum: 8 (assay at, optimal pH using S-cheilanthifoline as a substrate)
pH range: 6-10 (half optimal activity at pH 6.5 and pH 9 using S-cheilanthifoline as a substrate)
Temperature optimum: 30 °C (assay at)
Temperature range: 30-35 °C
Cloning: expressed in Spodoptera frugiperda Sf9 cells

Takemura, T.; Ikezawa, N.; Iwasa, K.; Sato, F. Molecular cloning and characterization of a cytochrome P450 in sanguinarine biosynthesis from Eschscholzia californica cells (2013), Phytochemistry, 91, 100-108.
Organisms: Eschscholzia californica
Natural substrates and products: (S)-cheilanthifoline + [reduced NADPH-hemoprotein reductase] + O2 -> (S)-stylopine + [oxidized NADPH-hemoprotein reductase] + H2O; (S)-tetrahydrocolumbamine + [reduced NADPH-hemoprotein reductase] + O2 -> (S)-tetrahydroberberine + [oxidized NADPH-hemoprotein reductase] + H2O

Yahyazadeh, M.; Ratmoyo, P.; Bittner, F.; Sato, F.; Selmar, D. Cloning and characterization of Cheilanthifoline and stylopine synthase genes from Chelidonium majus (2017), Plant Cell Physiol., 58, 1421-1430 .
Organisms: Chelidonium majus
Natural substrates and products: (S)-cheilanthifoline + [reduced NADPH-hemoprotein reductase] + O2 -> (S)-stylopine + [oxidized NADPH-hemoprotein reductase] + 2 H2O (the enzyme is involved in biosynthesis of stylopine)
Substrates and products: (S)-cheilanthifoline + [reduced NADPH-hemoprotein reductase] + O2 -> (S)-stylopine + [oxidized NADPH-hemoprotein reductase] + 2 H2O (high substrate specificity. The only alternative substrate identified is scoulerine, which is converted by stylopine synthase to yield minor amounts of nandinine); (S)-scoulerine + [reduced NADPH-hemoprotein reductase] + O2 -> nandinine + [oxidized NADPH-hemoprotein reductase] + 2 H2O
Cofactors: NADPH-hemoprotein reductase
Function: metabolism (the enzyme is involved in biosynthesis of stylopine)
Source tissue: leaf (expression is very similar in both roots and leaves, although the alkaloid accumulation patterns in these organs are quite different); root (expression is very similar in both roots and leaves, although the alkaloid accumulation patterns in these organs are quite different)
Cloning: heterologously expressed in Saccharomyces cerevisiae

Hori, K.; Okano, S.; Sato, F. Efficient microbial production of stylopine using a Pichia pastoris expression system (2016), Sci. Rep., 6, 22201 .
Organisms: Eschscholzia californica
Cloning: coexpression of cheilanthifoline synthase (CYP719A5), and stylopine synthase (CYP719A2) in Pichia pastoris. Biosynthetic enzyme expression is examined in a consolidated system with all genes expressed in one cell and a coculture system with three cell lines that each express a single gene were examined. Although both systems efficiently converted reticuline to stylopine, the consolidated system is more rapid and efficient than the co-culture system. However, substrate-feeding experiments reveal a decrease in the conversion efficiency in the consolidated system during successive cultures, whereas the conversion efficiency in the co-culture system remains constant. Thus, the final amount of stylopine produced from reticuline after successive feedings in the co-culture system is more than 150 nmoles from 750 nmoles of (R,S)-reticuline (375 nmoles of (S)-reticuline)
Application: pharmacology a microbial system is established for producing a protoberberine-type alkaloid (stylopine) in Pichia cells; synthesis a microbial system is established for producing a protoberberine-type alkaloid (stylopine) in Pichia cells

Enzyme: EC 1.14.19.64: (S)-stylopine synthase.
Synonyms: (S)-cheilanthifoline oxidase (methylenedioxy-bridge-forming), CYP719A13, CYP719A2, CYP719A2/A3, CYP719A3, EC 1.1.3.32, EC 1.14.21.1, methylenedioxy bridge-forming enzyme, stylopine synthase, synthase, (S)-stylopine
KEGG pathways: Biosynthesis of secondary metabolites; Isoquinoline alkaloid biosynthesis
MetaCyc pathways: coptisine biosynthesis; sanguinarine and macarpine biosynthesis
Ikezawa 2007, Protein: two full-length P450 cDNAs, CYP719A2 and CYP7193A, isolated; CYP719A2 and CYP719A3
Ikezawa 2007, Names used: CYP719A2; CYP719A3; methylenedioxy bridge-forming enzyme; stylopine synthase
Diaz Chavez 2011, Protein: CYP719A13 (B1NF19)
Diaz Chavez 2011, Names used: CYP719A13
Takemura 2013, Names used: CYP719A2/A3; stylopine synthase
Yahyazadeh 2017, Protein: A0A240FWB4
Yahyazadeh 2017, Names used: stylopine synthase
Hori 2016, Protein: CYP719A2 (Q50LH3)
Hori 2016, Names used: CYP719A2